Kinetic measurements of one enzymatic reaction
Bos taurus: hydroxypyruvate reductase (EC 1.1.1.81). Source: Coenzyme specificity of mammalian liver D-glycerate dehydrogenase (PMID 2689175).
  - reverse direction; tissue liver; rate law Michaelis-Menten; pH 7.2, 25 °C; Km(NADH) 0.000128 M, concentration(3-Hydroxypyruvate) 0.0001 M, Vmax 4.333e-05 mol s^-1 g^-1
Geobacillus stearothermophilus: L-lactate dehydrogenase (EC 1.1.1.27), ldh (P00344). Source: Improved specificity toward substrates with positively charged side chains by site-directed mutagenesis of the L-lactate dehydrogenase of Bacillus stearothermophilus (PMID 7703235).
  - reverse direction; kcat 52.5 ± 1.2 s^-1, concentration(NADH) 0.0002 M, concentration(3-Hydroxypyruvate) 0.00064 to 0.016 M, kcat/Km(3-Hydroxypyruvate) 1.6e+04 M^-1 s^-1, Km(3-Hydroxypyruvate) 0.0032 ± 0.0002 M
  - reverse direction; kcat/Km(3-Hydroxypyruvate) 2500 M^-1 s^-1, concentration(3-Hydroxypyruvate) 0.0022 to 0.055 M, kcat 27.2 ± 0.6 s^-1, concentration(NADH) 0.0002 M, Km(3-Hydroxypyruvate) 0.011 ± 0.0006 M
Geobacillus stearothermophilus: L-lactate dehydrogenase (EC 1.1.1.27), ldh (P00344). Source: Threonine 246 at the active site of the L-lactate dehydrogenase of Bacillus stearothermophilus is important for catalysis but not for substrate binding (PMID 8251493).
  - reverse direction; recombinant; pH 6, 25 °C; concentration(NADH) 0.0002 M, kcat/Km(3-Hydroxypyruvate) 3.8e+05 M^-1 s^-1, Km(3-Hydroxypyruvate) 0.00043 M, kcat 162 s^-1
  - reverse direction; Km(3-Hydroxypyruvate) 0.00054 M, concentration(NADH) 0.0002 M, kcat 74 s^-1, kcat/Km(3-Hydroxypyruvate) 1.4e+05 M^-1 s^-1
  - reverse direction; kcat 20 s^-1, kcat/Km(3-Hydroxypyruvate) 2e+04 M^-1 s^-1, concentration(NADH) 0.0002 M, Km(3-Hydroxypyruvate) 0.001 M
  - reverse direction; Km(3-Hydroxypyruvate) 0.009 M, kcat 78 s^-1, kcat/Km(3-Hydroxypyruvate) 8600 M^-1 s^-1, concentration(NADH) 0.0002 M
Rattus norvegicus: hydroxypyruvate reductase (EC 1.1.1.81), Grhpr (B0BN46). Source: Coenzyme specificity of mammalian liver D-glycerate dehydrogenase (PMID 2689175).
  - reverse direction; tissue liver; rate law Michaelis-Menten; pH 7.2, 25 °C; Km(NADH) 0.000153 M, Vmax 0.000215 mol s^-1 g^-1, concentration(3-Hydroxypyruvate) 0.0001 M
  - reverse direction; tissue liver; rate law Michaelis-Menten; pH 7.2, 25 °C; concentration(3-Hydroxypyruvate) 0.001 M, Vmax 0.0003083 mol s^-1 g^-1, Km(NADH) 9.6e-05 M
  - reverse direction; tissue liver; rate law Michaelis-Menten; pH 7.2, 25 °C; Km(NADH) 4.8e-05 M, Vmax 0.0001033 mol s^-1 g^-1, concentration(3-Hydroxypyruvate) 0.0001 M
  - reverse direction; tissue liver; inhibited by NADP+; rate law Competitive inhibition; pH 7.1, 25 °C; concentration(3-Hydroxypyruvate) 0.0001 M, Vmax 0.000215 mol s^-1 g^-1, Ki(NADP+) 5e-07 M, concentration(NADP+) 0 to 1e-05 M, Km(NADH) 0.000153 M
  - reverse direction; tissue liver; rate law Competitive substrate inhibition; pH 7.1, 25 °C; concentration(3-Hydroxypyruvate) 0.0001 M, Ki(NAD+) 0.0017 M, Km(NADH) 0.000153 M, Vmax 0.000215 mol s^-1 g^-1, concentration(NAD+) 0 to 0.01 M
  - forward direction; tissue liver; rate law Michaelis-Menten; pH 9, 25 °C; concentration(D-Glycerate) 0.01 M, Km(NAD+) 0.0004 M

Reaction: NAD+ + D-Glycerate <-> NADH + H+ + 3-Hydroxypyruvate (SABIO-RK)